microRNA: hsa-miR-4689
Species: Mus musculus
Database: miRTarBase
Content: experimentally tested microRNA to target interactions; genes are those of the organism named

Weak evidence from HITS-CLIP聽, PMID 24038734 (1):
- Tmem127 (transmembrane protein 127)
